Reaction: H2O2 + Catechol <-> 2 H2O + Oxidized donor (SABIO-RK)

Phanerochaete chrysosporium: lignin peroxidase (EC 1.11.1.14). Source: Mechanistic features of lignin peroxidase-catalyzed oxidation of substituted phenols and 1,2-dimethoxyarenes (PMID 12857756).
  - Catechol + H2O2 => Oxidized donor + H2O; rate law Michaelis-Menten; pH 3.5; kcat 36 ± 2 s^-1, concentration(Catechol) 0 to 0.002 M, concentration(unknown compound) 2e-07 M, Km(Catechol) 0.00019 ± 4e-05 M, concentration(H2O2) 0.0003 M